Pathway figure: Gene network of regulation of synaptic transmission, glutamatergic (obtained using Pathway Studio v
Paper: Whole-Transcriptome Analysis of Dermal Fibroblasts, Derived from Three Pairs of Monozygotic Twins, Discordant for Parkinson’s Disease. Anelya Kh. Alieva, et al. J Mol Neurosci. 2020;70(2):284-293. PMC7222158, F3
Possible Homo sapiens genes, matched automatically to the figure's text: GRIK2, PTGS2, SCN9A

Caption: Gene network of regulation of synaptic transmission, glutamatergic (obtained using Pathway Studio v. 12.1.0.9). Processes are highlighted in yellow, genes are in red, disease (PD) is in purple, and cell (neuron) is in blue; arrows marked with + indicate positive links
